C1QBP (Homo sapiens): relations recorded in Comparative Toxicogenomics Database
Pathway Commons computed the links between genes from records about chemicals. Many just mean that two genes share a chemical or a treatment in the cited papers.

C1QBP has its expression controlled by FGF2 [PMID 37664457].
C1QBP has its state changed by OGA.
C1QBP is affected by (Z)-3-butylidenephthalide [PMID 23770345]; 4,4'-sulfonyldiphenol [PMID 31945527]; Bisphenol B [PMID 34186270]; FR900359 [PMID 37730182]; N-methyl-4-phenylpyridinium [PMID 24675778]; acrolein [PMID 32699268]; aflatoxin B1 [PMID 27153756]; all-trans-retinoic acid [PMID 21934132, 33167477]; alpha-pinene [PMID 32699268]; atrazine [PMID 22378314]; benzo[a]pyrene [PMID 27901495]; bisphenol A [PMID 37567409]; caffeine [PMID 35688186]; cannabidiol [PMID 27714895]; chloropicrin [PMID 26352163]; cobalt dichloride [PMID 19320972]; copper(II) oxide [PMID 25470785]; cosmetic [PMID 33325755]; dopamine [PMID 24675778]; doxorubicin [PMID 29803840]; enzyme inhibitor [PMID 23301498]; ethanol [PMID 20621659]; flame retardant [PMID 33325755]; hydrogen peroxide [PMID 20044591]; ivermectin [PMID 32959892].
C1QBP is affected by menadione [PMID 20044591]; methyl methanesulfonate [PMID 23649840]; microcystin RR [PMID 19111056]; nickel atom [PMID 25583101]; ozone [PMID 32699268]; paracetamol [PMID 25704631]; perfluorooctanoic acid [PMID 33325755]; phytoestrogen [PMID 33325755]; plasticiser [PMID 33325755]; progesterone [PMID 18037150, 23018184]; sodium arsenite [PMID 29361514, 34032870]; temozolomide [PMID 31758290]; thapsigargin [PMID 22378314]; tunicamycin [PMID 22378314]; urethane [PMID 28818685]; valproic acid [PMID 17292431, 23179753, 25979313]; volatile organic compound [PMID 32699268].